One subsystem of iEC1344_C, a genome-scale metabolic model of Escherichia coli C: 15 reactions and 10 genes.
The model file names no subsystems; reactions are grouped by the subsystem or pathway that their identifiers have in BiGG, VMH, KEGG or MetaCyc, so a group may be only a fragment of its pathway.

reaction | equation | compartment | EC | gene rule | PMID
Murein polymerizing transglycosylase | 2 Undecaprenyl-diphospho-N-acetylmuramoyl-(N-acetylglucosamine)-L-ala-D-glu-meso-2,6-diaminopimeloyl-D-ala-D-ala [cytosol] -> 2 H+ [cytosol] + Two linked disacharide pentapeptide murein units (uncrosslinked, middle of chain) [periplasm] + 2 Undecaprenyl diphosphate [cytosol] | several | - | (MrcA and MurJ) or (MrcB and MurJ) or (MurJ and PbpC) | -
Murein crosslinking transpeptidase 1A:(A2pm->D-ala) (periplasm) | Two linked disacharide pentapeptide murein units (uncrosslinked, middle of chain) -> D-Alanine + Two disacharide linked murein units, pentapeptide crosslinked tetrapeptide (A2pm->D-ala) (middle of chain) | periplasm | - | FtsI or MrdA or MrcB or MrcA | -
Murein D,D-carboxypeptidase (murein5px4p) (periplasm) | H2O + Two disacharide linked murein units, pentapeptide crosslinked tetrapeptide (A2pm->D-ala) (middle of chain) -> D-Alanine + Two disacharide linked murein units, tetrapeptide corsslinked tetrapeptide (A2pm->D-ala) (middle of chain) | periplasm | 3.4.16.4 | DacA or DacB or DacC or DacD | -
Murein L,D-carboxypeptidase (murein5px4p) (periplasm) | H2O + Two disacharide linked murein units, pentapeptide crosslinked tetrapeptide (A2pm->D-ala) (middle of chain) -> D-Alanyl-D-alanine + Two disacharide linked murein units, tripeptide crosslinked tetrapeptide (A2pm->D-ala) (middle of chain) | periplasm | 3.4.17.13 | - | -
Murein crosslinking transpeptidase 1B:(A2pm->A2pm) (periplasm) | Two linked disacharide pentapeptide murein units (uncrosslinked, middle of chain) -> D-Alanyl-D-alanine + Two disacharide linked murein units, pentapeptide corsslinked tripeptide (A2pm->A2pm) (middle of chain) | periplasm | - | MrcB or MrcA | -
Murein L,D-carboxypeptidase (murein5px3p) (periplasm) | H2O + Two disacharide linked murein units, pentapeptide corsslinked tripeptide (A2pm->A2pm) (middle of chain) -> D-Alanyl-D-alanine + Two disacharide linked murein units, tripeptide crosslinked tripeptide (A2pm->A2pm) (middle of chain) | periplasm | 3.4.17.13 | - | -
Murein D,D-carboxypeptidase (murein5p5p) (periplasm) | H2O + Two linked disacharide pentapeptide murein units (uncrosslinked, middle of chain) -> D-Alanine + Two linked disacharide pentapeptide and tetrapeptide murein units (uncrosslinked, middle of chain) | periplasm | 3.4.16.4 | DacA or DacB or DacC or DacD | -
Murein D,D-carboxypeptidase (murein5p4p) (periplasm) | H2O + Two linked disacharide pentapeptide and tetrapeptide murein units (uncrosslinked, middle of chain) -> D-Alanine + Two linked disacharide tetrapeptide murein units (uncrosslinked, middle of chain) | periplasm | 3.4.16.4 | DacA or DacB or DacC or DacD | -
Murein L,D-carboxypeptidase (murein4p4p) (periplasm) | H2O + Two linked disacharide tetrapeptide murein units (uncrosslinked, middle of chain) -> D-Alanine + Two linked disacharide tetrapeptide and tripeptide murein units (uncrosslinked, middle of chain) | periplasm | 3.4.17.13 | - | -
Murein L,D-carboxypeptidase (murein4p3p) (periplasm) | H2O + Two linked disacharide tetrapeptide and tripeptide murein units (uncrosslinked, middle of chain) -> D-Alanine + Two linked disacharide tripeptide murein units (uncrosslinked, middle of chain) | periplasm | 3.4.17.13 | - | -
Murein L,D-carboxypeptidase (murein5p5p) (periplasm) | H2O + Two linked disacharide pentapeptide murein units (uncrosslinked, middle of chain) -> D-Alanyl-D-alanine + Two linked disacharide pentapeptide and tripeptide murein units (uncrosslinked, middle of chain) | periplasm | 3.4.17.13 | - | -
Murein D,D-carboxypeptidase (murein5p3p) (periplasm) | H2O + Two linked disacharide pentapeptide and tripeptide murein units (uncrosslinked, middle of chain) -> D-Alanine + Two linked disacharide tetrapeptide and tripeptide murein units (uncrosslinked, middle of chain) | periplasm | 3.4.16.4 | DacA or DacB or DacC or DacD | -
Murein polymerizing transglycosylase 2 (three linked units) | Two linked disacharide pentapeptide murein units (uncrosslinked, middle of chain) [periplasm] + Undecaprenyl-diphospho-N-acetylmuramoyl-(N-acetylglucosamine)-L-ala-D-glu-meso-2,6-diaminopimeloyl-D-ala-D-ala [cytosol] -> H+ [cytosol] + Three linked disacharide pentapeptide murein units (uncrosslinked, middle of chain) [periplasm] + Undecaprenyl diphosphate [cytosol] | several | - | (MrcA and MurJ) or (MrcB and MurJ) or (MurJ and PbpC) | -
Murein crosslinking transpeptidase 1A:(A2pm->D-ala) (periplasm) | Three linked disacharide pentapeptide murein units (uncrosslinked, middle of chain) -> 2 D-Alanine + Three disacharide linked murein units (pentapeptide crosslinked tetrapeptide (A2pm->D-ala) tetrapeptide corsslinked tetrapeptide (A2pm->D-ala)) (middle of chain) | periplasm | - | FtsI or MrdA or MrcA or MrcB | -
Murein D,D-carboxypeptidase (murein5px4px4p) (periplasm) | H2O + Three disacharide linked murein units (pentapeptide crosslinked tetrapeptide (A2pm->D-ala) tetrapeptide corsslinked tetrapeptide (A2pm->D-ala)) (middle of chain) -> D-Alanine + Three disacharide linked murein units (tetrapeptide crosslinked tetrapeptide (A2pm->D-ala) & tetrapeptide corsslinked tetrapeptide (A2pm->D-ala)) (middle of chain) | periplasm | 3.4.16.4 | DacA or DacB or DacC or DacD | -

Genes: FtsI, MrdA, MrcB, MrcA, DacA, DacB, DacC, DacD, MurJ, PbpC

Subsystem: Murein Biosynthesis